KCNMB1 (Homo sapiens): relations recorded in Comparative Toxicogenomics Database
This database curates links between chemicals and genes. Its gene-to-gene pairs are inferred by rule, often only because both genes are linked to the same chemical, so the cited papers may not show a direct effect.

KCNMB1 controls expression of BCL2.
KCNMB1 has its state changed by AGL [PMID 21413024, 24700805]; AHR [PMID 8738555, 21413024]; DEK [PMID 21413024, 28558019]; ESR1 [PMID 21413024, 31520823]; FAM66C [PMID 21413024, 34418280]; FGF21 [PMID 15902306, 21413024]; G3BP1 [PMID 21413024, 35945655]; HNF1B [PMID 21413024, 32623698]; IGF1 [PMID 21413024, 29330302]; INS [PMID 3511099, 7956951, 8725009, 8895337, 9589670, 11162573 and 20 more]; KCND2 [PMID 21413024, 34418280]; LPL [PMID 20628023, 21413024]; MIR23B [PMID 21413024, 34418280]; NAT2 [PMID 21413024]; NR0B2 [PMID 21413024, 22062806]; NR1I2 [PMID 21413024, 24204015, 26616219]; NUPR1 [PMID 16822955, 21413024]; PKM [PMID 21413024, 22574221]; PON2 [PMID 16185677, 21413024]; PPARA [PMID 20404010, 21413024]; PPARG [PMID 21413024, 32623698]; RBP4 [PMID 21413024, 31228551]; RETN [PMID 14671216, 21413024]; RNASEL [PMID 21413024, 24651439]; SGK2 [PMID 21413024, 24204015].
KCNMB1 has its state changed by SLC22A1 [PMID 9260930, 9830022, 12440152, 16006492, 21256917, 21413024 and 7 more]; SLC22A16 [PMID 15963465, 21413024]; SLC22A2 [PMID 9260930, 9830022, 12440152, 16006492, 17220237, 19605544 and 7 more]; SLC22A3 [PMID 9830022, 10966924, 21256917, 21413024]; SLC22A4 [PMID 21413024, 27504015]; SLC2A1 [PMID 21265952, 21413024, 23615963]; SLC47A1 [PMID 19172157, 21413024, 27450509, 27989701, 32305507]; SLC47A2 [PMID 21413024, 27989701, 28629854, 32305507]; SLC5A1 [PMID 21413024, 23927891]; SLCO1B1 [PMID 16534140, 22022402, 22123969]; SLCO1B3 [PMID 16534140, 22123969]; SULT2A1 [PMID 22123969]; TNF [PMID 7956951, 20943792, 21413024]; YWHAZ [PMID 21413024, 35945655].
KCNMB1 is affected by (-)-demecolcine [PMID 23649840]; 17beta-estradiol [PMID 15849065]; 5-aza-2'-deoxycytidine [PMID 21095227]; Glucose [PMID 21413024]; N(alpha)-methyl-L-tryptophan [PMID 31054353]; NS 1619 [PMID 21413024]; Vincristine [PMID 23649840]; aflatoxin B1 [PMID 27153756]; bisphenol A [PMID 31715268]; doxorubicin [PMID 29803840]; lithocholic acid [PMID 18650555, 22123969, 22945504]; methyl methanesulfonate [PMID 23649840]; sodium dichromate [PMID 17685462]; tamoxifen [PMID 21413024]; tetraethylammonium [PMID 21413024]; triclosan [PMID 30510588].
KCNMB1 is in a complex with KCNMA1.